Organism: Homo sapiens
EC: 2.7.1.127
General function: Involved in inositol trisphosphate 3-kinase activity
Domains: IPK (PF03770)

Reactions:
reaction R03433 (experimental data)

Associated metabolites:
Calcium; Adenosine triphosphate; myo-Inositol 1,3,4,5-tetrakisphosphate; ADP; myo-Inositol 1,4,5-trisphosphate

Pathways:
Calcium signaling pathway (map04020); Inositol phosphate metabolism (map00562); Phosphatidylinositol signaling system (map04070)

Gene Ontology:
Biological process: positive thymic T cell selection; positive regulation of Ras protein signal transduction; MAPK cascade; signal transduction; cell surface receptor signaling pathway; positive regulation of alpha-beta T cell differentiation
Function: inositol trisphosphate 3-kinase activity; inositol trisphosphate kinase activity; inositol or phosphatidylinositol kinase activity; transferase activity; catalytic activity; transferase activity, transferring phosphorus-containing groups; kinase activity
Molecular function: ATP binding; inositol-1,4,5-trisphosphate 3-kinase activity

References:
PMID 15489334, PMID 16710414, PMID 18669648, PMID 19690332, PMID 18088087, PMID 11846419, PMID 1654894

Protein: Inositol-trisphosphate 3-kinase B (gene ITPKB, UniProt P27987, HMDBP00983, locus 1q42.13); also called IP3 3-kinase B, IP3K B, Inositol 1,4,5-trisphosphate 3-kinase B, InsP 3-kinase B